Pathway: peptidoglycan recycling
Organism: Beutenbergia cavernae (strain ATCC BAA-8 / DSM 12333 / CCUG 43141 / JCM 11478 / NBRC 16432 / NCIMB 13614 / HKI 0122)

Class: Cell wall biogenesis

Member: Anhydro-N-acetylmuramic acid kinase, gene anmK (Bcav_2199), UniProt C5BV64, EC 2.7.1.170
  1,6-anhydro-N-acetyl-beta-muramate + ATP + H2O = N-acetyl-D-muramate 6-phosphate + ADP + H(+) [RHEA:24952]
  Function: Catalyzes the specific phosphorylation of 1,6-anhydro-N-acetylmuramic acid (anhMurNAc) with the simultaneous cleavage of the 1,6-anhydro ring, generating MurNAc-6-P. Is required for the utilization of anhMurNAc either imported from the medium or derived from its own cell wall murein, and thus plays a role in cell wall recycling.
  Evidence for the pathway: by sequence model
